One subsystem of Swainston2016 - Reconstruction of human metabolic network (Recon 2.2) (BioModels MODEL1603150001), a genome-scale metabolic model of Homo sapiens: 25 reactions and 30 genes.

- ATP(4-) + L-fucose → ADP(3-) + H+ + L-fucopyranose 1-phosphate in the cytoplasm. Fucokinase (EC 2.7.1.52), encoded by FCSK [HGNC:29500]. kh 1/6/03 NCD
- ATP(4-) + 1-deoxy-1-(N6-lysino)-D-fructose ⇌ ADP(3-) + H+ + fructoselysine 3-phosphate in the cytoplasm. RE0864, no gene assigned. PMID 11016445.
- ATP(4-) + fructosylglycine ⇌ ADP(3-) + H+ + fructoseglycine ketone 3-phosphate in the cytoplasm. RE0875, no gene assigned. PMID 11016445.
- ATP(4-) + D-mannose 1-phosphate ⇌ ADP(3-) + H+ + D-Mannose 1,6-bisphosphate in the cytoplasm. RE1508, no gene assigned. PMID 10085245.
- H+ + GTP(4-) + L-fucopyranose 1-phosphate ⇌ diphosphate(3-) + GDP-L-fucose(2-) in the cytoplasm. fucose-1-phosphate guanylyltransferase (EC 2.7.7.30), encoded by TNNI3K [HGNC:19661] or FPGT [HGNC:3825].
- ATP(4-) + D-mannose → ADP(3-) + H+ + D-mannose 6-phosphate in the cytoplasm. hexokinase (D-mannose:ATP) (EC 2.7.1.7), encoded by HKDC1 [HGNC:23302] or GCK [HGNC:4195] or HK1 [HGNC:4922] or HK2 [HGNC:4923] or HK3 [HGNC:4925]. PMID 4557975. D-Glucose, D-mannose, D-fructose, sorbitol and D-glucosamine can act as acceptors; ITP and dATP can act as donors. The liver isoenzyme has sometimes been called glucokinase. also active in ecoli PMID: 4557975
- D-mannose 6-phosphate ⇌ D-fructose 6-phosphate(2-) in the cytoplasm. mannose-6-phosphate isomerase (EC 5.3.1.8), encoded by MPI [HGNC:7216].
- ATP(4-) + D-fructose 6-phosphate(2-) → ADP(3-) + H+ + beta-D-fructofuranose 2,6-bisphosphate(4-) in the cytoplasm. 6-phosphofructo-2-kinase (EC 2.7.1.105), encoded by PFKFB1 [HGNC:8872] or PFKFB2 [HGNC:8873] or PFKFB3 [HGNC:8874] or PFKFB4 [HGNC:8875].
- H2O + beta-D-fructofuranose 2,6-bisphosphate(4-) → phosphate + D-fructose 6-phosphate(2-) in the cytoplasm. Fructose-2,6-bisphosphate 2-phosphatase (EC 3.1.3.46), encoded by FBP1 [HGNC:3606] or FBP2 [HGNC:3607] or PFKFB1 [HGNC:8872] or PFKFB2 [HGNC:8873] or PFKFB3 [HGNC:8874] or PFKFB4 [HGNC:8875].
- UTP(4-) + D-fructose 6-phosphate(2-) → H+ + UDP(3-) + keto-D-fructose 1,6-bisphosphate in the cytoplasm. UTP:D-fructose-6-phosphate 1-phosphotransferase EC:2.7.1.11, no gene assigned. PMID 11945275, 4276999.
- D-mannose 1-phosphate ⇌ D-mannose 6-phosphate in the cytoplasm. phosphomannomutase (EC 5.4.2.8), encoded by PGM2 [HGNC:8906] or PMM1 [HGNC:9114] or PMM2 [HGNC:9115].
- H+ + GDP(3-) + D-mannose 1-phosphate → phosphate + GDP-alpha-D-mannose(2-) in the cytoplasm. mannose-1-phosphate guanylyltransferase (GDP) (EC 2.7.7.22), encoded by GMPPA [HGNC:22923] or GMPPB [HGNC:22932].
- GDP-alpha-D-mannose(2-) → H2O + GDP-4-dehydro-6-deoxy-alpha-D-mannose(2-) in the cytoplasm. GDP-D-mannose dehydratase (EC 4.2.1.47), encoded by GMDS [HGNC:4369].
- H+ + NADPH(4-) + GDP-4-dehydro-6-deoxy-alpha-D-mannose(2-) → NADP(3-) + GDP-L-fucose(2-) in the cytoplasm. GDP-L-fucose synthase (EC 1.1.1.271), encoded by GFUS [HGNC:12390]. Both human and Escherichia coli enzymes can use NADH in place of NADPH to a slight extent. IT
- H+ + NADPH(4-) + D-glucopyranose → NADP(3-) + sorbitol in the cytoplasm. aldose reductase (EC 1.1.1.21), encoded by AKR1A1 [HGNC:380] or AKR1B1 [HGNC:381] or AKR7A2 [HGNC:389]. PMID 12071861, 9823300.
- NAD(1-) + sorbitol → H+ + NADH(2-) + D-fructose in the cytoplasm. sorbitol dehydrogenase (EC 1.1.1.14), encoded by SORD [HGNC:11184]. PMID 14965227.
- ATP(4-) + D-fructose → ADP(3-) + H+ + D-fructose 6-phosphate(2-) in the cytoplasm. hexokinase (D-fructose:ATP) (EC 2.7.1.1), encoded by HKDC1 [HGNC:23302] or GCK [HGNC:4195] or HK1 [HGNC:4922] or HK2 [HGNC:4923] or HK3 [HGNC:4925]. D-Glucose, D-mannose, D-fructose, sorbitol and D-glucosamine can act as acceptors; ITP and dATP can act as donors. The liver isoenzyme has sometimes been called glucokinase. Same as 2.7.1.4
- ATP(4-) + D-fructose → ADP(3-) + H+ + keto-D-fructose 1-phosphate in the cytoplasm. ketohexokinase (EC 2.7.1.3), encoded by KHK [HGNC:6315].
- keto-D-fructose 1-phosphate ⇌ glycerone phosphate(2-) + D-glyceraldehyde in the cytoplasm. D-Fructose 1-phosphate D-glyceraldehyde-3-phosphate-lyase (EC 4.1.2.13), encoded by ALDOA [HGNC:414] or ALDOB [HGNC:417] or ALDOC [HGNC:418].
- ATP(4-) + D-glyceraldehyde → ADP(3-) + H+ + glyceraldehyde 3-phosphate(2-) in the cytoplasm. triokinase (EC 2.7.1.28), no gene assigned.
- ITP(3-) + D-fructose → H+ + IDP(3-) + D-fructose 6-phosphate(2-) in the cytoplasm. Glycolysis / Glyconeogenesis EC:2.7.1.1, encoded by HK1 [HGNC:4922] or HK2 [HGNC:4923] or HK3 [HGNC:4925]. PMID 16906315, 7061426, 7150652, 8717435.
- dATP(4-) + D-fructose → H+ + dADP(3-) + D-fructose 6-phosphate(2-) in the cytoplasm. Glycolysis / Glyconeogenesis EC:2.7.1.1, encoded by HK1 [HGNC:4922] or HK2 [HGNC:4923] or HK3 [HGNC:4925]. PMID 16906315, 7061426, 7150652, 8717435.
- H+ + GTP(4-) + D-mannose 1-phosphate → diphosphate(3-) + GDP-alpha-D-mannose(2-) in the cytoplasm. GTP:alpha-D-mannose-1-phosphate guanylyltransferase Fructose and mannose metabolism EC:2.7.7.13, encoded by GMPPA [HGNC:22923] or GMPPB [HGNC:22932]. PMID 10025667, 8549746, 9451026.
- D-mannose + ITP(3-) → H+ + IDP(3-) + D-mannose 6-phosphate in the cytoplasm. Glycolysis / Glyconeogenesis EC:2.7.1.1, encoded by HK1 [HGNC:4922] or HK2 [HGNC:4923] or HK3 [HGNC:4925]. PMID 16906315, 7061426, 7150652, 8717435.
- D-mannose + dATP(4-) → H+ + D-mannose 6-phosphate + dADP(3-) in the cytoplasm. Glycolysis / Glyconeogenesis EC:2.7.1.1, encoded by HK1 [HGNC:4922] or HK2 [HGNC:4923] or HK3 [HGNC:4925]. PMID 16906315, 7061426, 7150652, 8717435.

Genes: TNNI3K, FPGT, ALDOA, ALDOB, ALDOC, FBP1, FBP2, PFKFB1, PFKFB2, PFKFB3, PFKFB4, FCSK, GFUS, GMDS, HKDC1, GCK, HK1, HK2, HK3, KHK, GMPPA, GMPPB, MPI, PGM2, PMM1, PMM2, SORD, AKR1A1, AKR1B1, AKR7A2

Subsystem: Fructose and mannose metabolism